Curated chemical-gene interactions, Comparative Toxicogenomics Database
Organism: Cerastes cerastes

The compound results in decreased expression of protein:
- MMP2 (PMID 28245079)

The compound results in increased expression of protein:
- MMP9 (PMID 28245079)

Effects on cell and tissue processes:
- the compound results in increased collagen catabolic process, in Subcutaneous Tissue, Blood Vessels (PMID 28245079)
- the compound results in increased positive regulation of protein catabolic process, in Cell-Free System (PMID 28245079)

Compound: Viper Venoms (MeSH D014757)
